Regulon: FruR regulon
Organism: Pseudomonas putida KT2440
Source: RegPrecise 3
Regulator type: Transcription factor
Regulation mode: repressor
Size: 4 genes in 2 operons
Method: comparative genomics reconstruction; positions are relative to the first gene's start codon
Biological process: Fructose utilization
Effector: Fructose-1-phosphate; Fructose-1,6-diphosphate
Regulator family: LacI
Regulator locus tag: PP0792
Regulog: FruR - Pseudomonadaceae

Regulated operons:
Operon fruR
  Site: GCTGAAACGTTTAATC at -171 (score 4.8)
  fruR (PP0792): Fructose operon transcriptional regulator FruR, LacI family
Operon fruB-fruK-fruA
  Site: GATTAAACGTTTCAGC at -129 (score 4.5)
  fruB (PP0793): Fructose-specific phosphocarrier protein HPr (EC 2.7.1.69) / PTS system, fructose-specific IIA component (EC 2.7.1.69)
  fruK (PP0794): 1-phosphofructokinase (EC 2.7.1.56)
  fruA (PP0795): PTS system, fructose-specific IIB component (EC 2.7.1.69) / PTS system, fructose-specific IIC component (EC 2.7.1.69)
